Cerivastatin (INN)
KEGG drug D07661

[Properties]
  Formula: C26H34FNO5
  Exact mass: 459.2421
  Mol weight: 459.55

[Efficacy]
  Antihyperlipidemic, HMG-CoA reductase inhibitor

[Targets]
  HMGCR

[Pathways of the targets]
  Terpenoid backbone biosynthesis (hsa00900)

[Metabolism]
  Enzyme: CYP2C8, CYP3A4

[Class]
  Hypolipidemic agent
  DG01946  Hypolipidemic agent
  DG01660  HMG-CoA reductase inhibitor
  Metabolizing enzyme substrate
  DG02918  CYP2C8 substrate
  DG01633  CYP3A/CYP3A4 substrate
  DG02913  CYP3A4 substrate

[Classification]
  Anatomical Therapeutic Chemical (ATC) classification > C CARDIOVASCULAR SYSTEM > C10 LIPID MODIFYING AGENTS > C10A LIPID MODIFYING AGENTS, PLAIN > C10AA HMG CoA reductase inhibitors > C10AA06 Cerivastatin
  Drug groups > Hypolipidemic agent > DG01946  Hypolipidemic agent > DG01660  HMG-CoA reductase inhibitor > DG00356  Cerivastatin
  Drug groups > Metabolizing enzyme substrate > DG02918  CYP2C8 substrate > DG00356  Cerivastatin
  Drug groups > Metabolizing enzyme substrate > DG01633  CYP3A/CYP3A4 substrate > DG02913  CYP3A4 substrate > DG00356  Cerivastatin
  Target-based classification of drugs > Enzymes > Oxidoreductases (EC1) > Dehydrogenases > HMGCR
  Drug metabolizing enzymes and transporters [br08309.html] > Drug metabolizing enzymes

[Comment]
  Same as: C07966
  ATC code: C10AA06
  Chemical structure group: DG00356

[Cross-references]
  CAS: 145599-86-6
  PubChem: 51091965
  ChEBI: 3558
  LigandBox: D07661
  J-GLOBAL: J934.489F
